Type: protein
Organism: Homo sapiens

Targets:
[this protein] down-regulates MYOD1 (indirect). PMID 11073990
[this protein] down-regulates the activity of CREBBP by binding. PMID 11073989
[this protein] down-regulates the activity of EP300 by binding. PMID 11073990, PMID 11073989

Regulator: EID1
Identifier: Q9Y6B2
Protein name: EP300-interacting inhibitor of differentiation 1